Intestinal immune network for IgA production (SBML model, repository biomodels-net/path2models)

Organism: Homo sapiens
Annotated as: KEGG hsa04672, GO:0002387

Model of “Intestinal immune network for IgA production” in “Homo sapiens (human)”
The intestine is the largest lymphoid tissue in the body. One striking feature of intestinal immunity is its ability to generate great amounts of noninflammatory immunoglobulin A (IgA) antibodies that serve as the first line of defense against microorganisms. The basic map of IgA production includes induction of mucosal B cells in the Peyer's patches, circulation through the bloodstream and homing to intestinal mucosa of IgA-commited plasma cells, and local antibody production for export across the intestinal membranes. Multiple cytokines, including TGF-{beta}, IL-10, IL-4, IL-5, and IL-6, are required to promote IgA class switching and terminal differentiation process of the B cells. Secreted IgA promotes immune exclusion by entrapping dietary antigens and microorganisms in the mucus and functions for neutralization of toxins and pathogenic microbes.
Original Entry
KGML comment: “Creation date: Sep 2, 2010 10:55:09 +0900 (JST)”
KGML version was: 0.71

Compartments: Intestinal immune network for IgA production (size 1)

Species
- TGFB1: symbol qual_TGFB1; KEGG hsa:7040; GeneID 7040; OMIM:190180; Ensembl ENSG00000105329; UniProt P01137 TGFB1; hgnc HGNC:11766. Original Kegg Entry Description for “TGFB1, CED, DPD1, LAP, TGFB, TGFbeta”: transforming growth factor, beta 1
- Antigen processing and presentation: symbol qual_Antigen_processing_and_presentation; KEGG hsa04612; GO:0019885; GO:0019886; GO:0042591. Original Kegg Entry Antigen processing and presentation - Homo sapiens (human)
- T cell receptor signaling pathway: symbol qual_T_cell_receptor_signaling_pathway; KEGG hsa04660; GO:0050852. Original Kegg Entry T cell receptor signaling pathway - Homo sapiens (human)
- B cell receptor signaling pathway: symbol qual_B_cell_receptor_signaling_pathway; KEGG hsa04662; GO:0050853. Original Kegg Entry B cell receptor signaling pathway - Homo sapiens (human)
- IL5: symbol qual_IL5; KEGG hsa:3567; GeneID 3567; OMIM:147850; Ensembl ENSG00000113525; UniProt P05113 IL5; hgnc HGNC:6016. Original Kegg Entry Description for “IL5, EDF, IL-5, TRF”: interleukin 5 (colony-stimulating factor, eosinophil)
- IL6: symbol qual_IL6; KEGG hsa:3569; GeneID 3569; OMIM:147620; Ensembl ENSG00000136244; UniProt P05231 IL6; UniProt B4DVM1; UniProt Q75MH2; hgnc HGNC:6018. Original Kegg Entry Description for “IL6, BSF2, HGF, HSF, IFNB2, IL-6”: interleukin 6 (interferon, beta 2)
- TNFSF13: symbol qual_TNFSF13; KEGG hsa:8741; GeneID 8741; OMIM:604472; Ensembl ENSG00000161955; UniProt O75888 TNFSF13; UniProt Q2QBA2; UniProt B4DVT2 TNFSF13; UniProt A8MYD5 TNFSF13. Original Kegg Entry Description for “TNFSF13, APRIL, CD256, FLJ57090, TALL-2, TALL2, TRDL-1, ZTNF2”: tumor necrosis factor (ligand) superfamily, member 13
- TNFSF13B: symbol qual_TNFSF13B; KEGG hsa:10673; GeneID 10673; OMIM:603969; Ensembl ENSG00000102524; UniProt Q9Y275 TNFSF13B; hgnc HGNC:11929. Original Kegg Entry Description for “TNFSF13B, BAFF, BLYS, CD257, DTL, TALL-1, TALL1, THANK, TNFSF20, ZTNF4”: tumor necrosis factor (ligand) superfamily, member 13b
- CD40LG: symbol qual_CD40LG; KEGG hsa:959; GeneID 959; OMIM:300386; Ensembl ENSG00000102245; UniProt P29965 CD40LG; hgnc HGNC:11935. Original Kegg Entry Description for “CD40LG, CD154, CD40L, HIGM1, IGM, IMD3, T-BAM, TNFSF5, TRAP, gp39, hCD40L”: CD40 ligand
- CD40: symbol qual_CD40; KEGG hsa:958; GeneID 958; OMIM:109535; Ensembl ENSG00000101017; UniProt P25942 CD40; hgnc HGNC:11919. Original Kegg Entry Description for “CD40, Bp50, CDW40, MGC9013, TNFRSF5, p50”: CD40 molecule, TNF receptor superfamily member 5
- TNFRSF13C: symbol qual_TNFRSF13C; KEGG hsa:115650; GeneID 115650; OMIM:606269; Ensembl ENSG00000159958; UniProt Q96RJ3 TNFRSF13C; UniProt Q5H8V1; hgnc HGNC:17755. Original Kegg Entry Description for “TNFRSF13C, BAFF-R, BAFFR, BROMIX, CD268, CVID4, MGC138235, prolixin”: tumor necrosis factor receptor superfamily, member 13C
- TNFRSF13B: symbol qual_TNFRSF13B; KEGG hsa:23495; GeneID 23495; OMIM:604907; Ensembl ENSG00000240505; UniProt O14836 TNFRSF13B; UniProt Q4ACX1; hgnc HGNC:18153. Original Kegg Entry Description for “TNFRSF13B, CD267, CVID, CVID2, FLJ39942, MGC133214, MGC39952, TACI, TNFRSF14B”: tumor necrosis factor receptor superfamily, member 13B
- TNFRSF17: symbol qual_TNFRSF17; KEGG hsa:608; GeneID 608; OMIM:109545; Ensembl ENSG00000048462; UniProt Q02223 TNFRSF17; hgnc HGNC:11913. Original Kegg Entry Description for “TNFRSF17, BCM, BCMA, CD269”: tumor necrosis factor receptor superfamily, member 17
- CD8: symbol qual_CD8; KEGG hsa:941; KEGG hsa:942; GeneID 941; GeneID 942; OMIM:112203; OMIM:601020; Ensembl ENSG00000121594; Ensembl ENSG00000114013. Original Kegg Entry Description for “CD80, B7, B7-1, B7.1, BB1, CD28LG, CD28LG1, LAB7”: CD80 molecule Description for “CD86, B7-2, B7.2, B70, CD28LG2, LAB72, MGC34413”: CD86 molecule
- CD28: symbol qual_CD28; KEGG hsa:940; GeneID 940; OMIM:186760; Ensembl ENSG00000178562; UniProt P10747 CD28; UniProt B4E0L1; hgnc HGNC:1653. Original Kegg Entry Description for “CD28, MGC138290, Tp44”: CD28 molecule
- HLA-D: symbol qual_HLAD; KEGG hsa:100133583; KEGG hsa:3108; KEGG hsa:3109; KEGG hsa:3111; KEGG hsa:3112; KEGG hsa:3113; KEGG hsa:3115; KEGG hsa:3117. Original Kegg Entry Description for “HLA-DMA, D6S222E, DMA, HLADM, RING6”: major histocompatibility complex, class II, DM alpha Description for “HLA-DMB, D6S221E, RING7”: major histocompatibility complex, class II, DM beta Description for “HLA-DOA, HLA-DNA, HLA-DZA, HLADZ”: major histocompatibility complex, class II, DO alpha Description for “HLA-DOB, DOB, FLJ57033”: major histocompatibility complex, class II, DO beta Description for “HLA-DPA1, DP(W3), DP(W4), HLA-DP1A, HLADP, HLASB, PLT1”: major histocompatibility complex, class II, DP alpha 1 Description for “HLA-DPB1, DPB1, FLJ57621, FLJ610
- CCR9: symbol qual_CCR9; KEGG hsa:10803; GeneID 10803; OMIM:604738; Ensembl ENSG00000173585; UniProt P51686 CCR9; hgnc HGNC:1610. Original Kegg Entry Description for “CCR9, CDw199, GPR-9-6, GPR28”: chemokine (C-C motif) receptor 9
- IL10: symbol qual_IL10; KEGG hsa:3586; GeneID 3586; OMIM:124092; Ensembl ENSG00000136634; UniProt P22301 IL10; UniProt Q6FGW4; hgnc HGNC:5962. Original Kegg Entry Description for “IL10, CSIF, IL-10, IL10A, MGC126450, MGC126451, TGIF”: interleukin 10
- CCR10: symbol qual_CCR10; KEGG hsa:2826; GeneID 2826; OMIM:600240; Ensembl ENSG00000184451; UniProt P46092 CCR10; hgnc HGNC:4474. Original Kegg Entry Description for “CCR10, GPR2”: chemokine (C-C motif) receptor 10
- CCL2: symbol qual_CCL2; KEGG hsa:10850; KEGG hsa:56477; GeneID 10850; GeneID 56477; OMIM:604833; OMIM:605240; Ensembl ENSG00000213927; Ensembl ENSG00000151882. Original Kegg Entry Description for “CCL27, ALP, CTACK, CTAK, ESKINE, ILC, PESKY, SCYA27”: chemokine (C-C motif) ligand 27 Description for “CCL28, CCK1, MEC, MGC71902, SCYA28”: chemokine (C-C motif) ligand 28
- IL15: symbol qual_IL15; KEGG hsa:3600; GeneID 3600; OMIM:600554; Ensembl ENSG00000164136; UniProt P40933 IL15; UniProt Q6FGX7 IL15; hgnc HGNC:5977. Original Kegg Entry Description for “IL15, IL-15, MGC9721”: interleukin 15
- Leukocyte transendothelial migration: symbol qual_Leukocyte_transendothelial_migration; KEGG hsa04670; GO:0050900. Original Kegg Entry Leukocyte transendothelial migration - Homo sapiens (human)
- ITG: symbol qual_ITG; KEGG hsa:3676; KEGG hsa:3695; GeneID 3676; GeneID 3695; OMIM:192975; OMIM:147559; Ensembl ENSG00000115232; Ensembl ENSG00000139626. Original Kegg Entry Description for “ITGA4, CD49D, IA4, MGC90518”: integrin, alpha 4 (antigen CD49D, alpha 4 subunit of VLA-4 receptor) Description for “ITGB7”: integrin, beta 7
- MADCAM1: symbol qual_MADCAM1; KEGG hsa:8174; GeneID 8174; OMIM:102670; Ensembl ENSG00000099866; UniProt Q13477 MADCAM1; UniProt B2RPL9 MADCAM1; UniProt Q5UGI7 MADCAM1; hgnc HGNC:6765. Original Kegg Entry Description for “MADCAM1, MACAM1”: mucosal vascular addressin cell adhesion molecule 1
- CXCL12: symbol qual_CXCL12; KEGG hsa:6387; GeneID 6387; OMIM:600835; Ensembl ENSG00000107562; UniProt P48061 CXCL12; hgnc HGNC:10672. Original Kegg Entry Description for “CXCL12, IRH, PBSF, SCYB12, SDF1, SDF1A, SDF1B, TLSF, TPAR1”: chemokine (C-X-C motif) ligand 12
- IL4: symbol qual_IL4; KEGG hsa:3565; GeneID 3565; OMIM:147780; Ensembl ENSG00000113520; UniProt P05112 IL4; UniProt D4HNR6; UniProt Q5FC01; hgnc HGNC:6014. Original Kegg Entry Description for “IL4, BCGF-1, BCGF1, BSF-1, BSF1, IL-4, MGC79402”: interleukin 4
- AICDA: symbol qual_AICDA; KEGG hsa:57379; GeneID 57379; OMIM:605257; Ensembl ENSG00000111732; UniProt Q9GZX7 AICDA; UniProt Q546Y9; UniProt Q7Z599; hgnc HGNC:13203. Original Kegg Entry Description for “AICDA, AID, ARP2, CDA2, HIGM2”: activation-induced cytidine deaminase (EC:3.5.4.5)
- CCL25: symbol qual_CCL25; KEGG hsa:6370; GeneID 6370; OMIM:602565; Ensembl ENSG00000131142; UniProt O15444 CCL25; UniProt A6NI52 CCL25; hgnc HGNC:10624. Original Kegg Entry Description for “CCL25, Ckb15, MGC150327, SCYA25, TECK”: chemokine (C-C motif) ligand 25
- Tretin M: symbol qual_Tretin_M; KEGG C00777; KEGG C15493; CHEBI:15367; CHEBI:35291. Original Kegg Entry all-trans-Vitamin A1 acid All given names: Retinoate Retinoic acid Vitamin A acid all-trans-Retinoate Acide retinoique (French) (DSL) Tretinoine (French) (EINECS) 3,7-Dimethyl-9-(2,6,6-trimethyl-1-cyclohexene-1-yl)-2,4,6,8-nonatetraenoic acid (ECL) (all-E)-3,7-Dimethyl-9-(2,6,6-trimethyl-1-cyclohexen-1-yl)-2,4,6,8-nonatetraenoic acid beta-Retinoic acid AGN 100335 all-(E)-Retinoic acid all-trans-beta-Retinoic acid all-trans-Retinoic acid all-trans-Tretinoin all-trans-Vitamin A acid Ro 1-5488 trans-Retinoic acid Tretin M all-trans-Vitamin A1 acid Formula: C20H28O2 9-cis-Retin
- IL2: symbol qual_IL2; KEGG hsa:3558; GeneID 3558; OMIM:147680; Ensembl ENSG00000109471; UniProt P60568 IL2; UniProt Q0GK43; hgnc HGNC:6001. Original Kegg Entry Description for “IL2, IL-2, TCGF, lymphokine”: interleukin 2
- LTBR: symbol qual_LTBR; KEGG hsa:4055; GeneID 4055; OMIM:600979; Ensembl ENSG00000111321; UniProt P36941 LTBR; hgnc HGNC:6718. Original Kegg Entry Description for “LTBR, CD18, D12S370, LT-BETA-R, TNF-R-III, TNFCR, TNFR-RP, TNFR2-RP, TNFRSF3”: lymphotoxin beta receptor (TNFR superfamily, member 3)
- MAP3K14: symbol qual_MAP3K14; KEGG hsa:9020; GeneID 9020; OMIM:604655; Ensembl ENSG00000006062; UniProt Q99558 MAP3K14; hgnc HGNC:6853; EC 2.7.11.25. Original Kegg Entry Description for “MAP3K14, FTDCR1B, HS, HSNIK, NIK”: mitogen-activated protein kinase kinase kinase 14 (EC:2.7.11.25)
- ICOS: symbol qual_ICOS; KEGG hsa:29851; GeneID 29851; OMIM:604558; Ensembl ENSG00000163600; UniProt Q9Y6W8 ICOS; UniProt Q53QY6; hgnc HGNC:5351. Original Kegg Entry Description for “ICOS, AILIM, CD278, CVID1, MGC39850”: inducible T-cell co-stimulator
- ICOSLG: symbol qual_ICOSLG; KEGG hsa:23308; GeneID 23308; OMIM:605717; Ensembl ENSG00000160223; UniProt O75144 ICOSLG; UniProt A0N0L8; UniProt A8MUZ1 ICOSLG; hgnc HGNC:17087. Original Kegg Entry Description for “ICOSLG, B7-H2, B7H2, B7RP-1, B7RP1, CD275, GL50, ICOS-L, ICOSL, KIAA0653, LICOS”: inducible T-cell co-stimulator ligand
- CXCR4: symbol qual_CXCR4; KEGG hsa:7852; GeneID 7852; OMIM:162643; Ensembl ENSG00000121966; UniProt P61073 CXCR4; hgnc HGNC:2561. Original Kegg Entry Description for “CXCR4, CD184, D2S201E, FB22, HM89, HSY3RR, LAP3, LCR1, LESTR, NPY3R, NPYR, NPYRL, NPYY3R, WHIM”: chemokine (C-X-C motif) receptor 4
- IL15RA: symbol qual_IL15RA; KEGG hsa:3601; GeneID 3601; OMIM:601070; Ensembl ENSG00000134470; UniProt Q13261 IL15RA; UniProt Q3B769 IL15RA; hgnc HGNC:5978. Original Kegg Entry Description for “IL15RA, CD215, MGC104179”: interleukin 15 receptor, alpha
- PIGR: symbol qual_PIGR; KEGG hsa:5284; GeneID 5284; OMIM:173880; Ensembl ENSG00000162896; UniProt P01833 PIGR; hgnc HGNC:8968. Original Kegg Entry Description for “PIGR, FLJ22667, MGC125361, MGC125362”: polymeric immunoglobulin receptor

Logical rules
- CD28: 
   inputs: CD8 (activates)
- TNFRSF13B: 
   inputs: TNFSF13 (activates)
- TNFRSF17: 
   inputs: TNFSF13 (activates)
- TNFRSF13B: 
   inputs: TNFSF13B (activates)
- TNFRSF17: 
   inputs: TNFSF13B (activates)
- TNFRSF13C: 
   inputs: TNFSF13B (activates)
- TNFRSF13B: 
   inputs: TNFSF13 (activates)
- TNFRSF13B: 
   inputs: TNFSF13B (activates)
- CD40: 
   inputs: CD40LG (activates)
- ICOS: 
   inputs: ICOSLG (activates)
- CXCR4: 
   inputs: CXCL12 (regulates)
- CCR10: 
   inputs: CCL2 (regulates)
- CCR9: 
   inputs: CCL25 (regulates)
- ITG: 
   inputs: MADCAM1 (regulates)
- MAP3K14: 
   inputs: LTBR (activates)
- IL15RA: 
   inputs: IL15 (regulates)
- TNFRSF13B: 
   inputs: TNFSF13 (activates)
- TNFRSF13B: 
   inputs: TNFSF13B (activates)